MNXR165216: reaction in the MetaNetX namespace

Reaction: 3 glutathione + arsenous acid = arsenic triglutathione + 3 H2O
Mass and charge balanced.

The same reaction in each source database:
- MetaCyc RXN-21019: arsenous acid + 3 glutathione => arsenic triglutathione + 3 H2O
